Possible Homo sapiens genes, matched automatically to the figure's text: SUZ12, EED, EZH2

Caption: Fig. 7. Model for the cooperative role of the pRB pathway and the PRC2 complex. See Discussion for details.
Paper: EZH2 is downstream of the pRB-E2F pathway, essential for proliferation and amplified in cancer. Adrian P. Bracken, et al. EMBO J. 2003 Oct 15;22(20):5323-5335. PMC213796, F7
Pathway figure: EZH2 is downstream of the pRB-E2F pathway, essential for proliferation and amplified in cancer
